Curated chemical-gene interactions, Comparative Toxicogenomics Database
Organism: Homo sapiens

The compound results in increased activity of protein:
- HSD17B1 (PMID 16513093)

Compound: bromotriethylstannane (MeSH C026405)
